RPL32P3 (Homo sapiens): relations recorded in Comparative Toxicogenomics Database

RPL32P3 is affected by N,N-diethyl-m-toluamide [PMID 28991164]; Vincristine [PMID 23649840]; acrylamide [PMID 32763439]; benzo[a]pyrene [PMID 30157460]; bisphenol A [PMID 25047013]; cisplatin [PMID 27594783]; crotonaldehyde [PMID 20471460]; diuron [PMID 35967413]; fipronil [PMID 28991164]; methyl methanesulfonate [PMID 23649840]; methylmercury chloride [PMID 28001369]; quercetin [PMID 21632981]; sunitinib [PMID 31533062]; valproic acid [PMID 28001369, 29154799].